Left side:
- alpha-maltohexaose [α-maltohexaose]: CHEBI:61953; formula C36H62O31, charge 0; SMILES OC[C@H]1O[C@H](O[C@H]2[C@H](O)[C@@H](O)[C@@H](O[C@H]3[C@H](O)[C@@H](O)[C@@H](O[C@H]4[C@H](O)[C@@H](O)[C@@H](O[C@H]5[C@H](O)[C@@H](O)[C@@H](O[C@H]6[C@H](O)[C@@H](O)[C@@H](O)O[C@@H]6CO)O[C@@H]5CO)O[C@@H]4CO)O[C@@H]3CO)O[C@@H]2CO)[C@H](O)[C@@H](O)[C@@H]1O
- phosphate [hydrogenphosphate]: CHEBI:43474; formula HO4P, charge -2; SMILES O=P([O-])([O-])O
Right side:
- alpha-maltopentaose [α-maltopentaose]: CHEBI:61952; formula C30H52O26, charge 0; SMILES OC[C@H]1O[C@H](O[C@H]2[C@H](O)[C@@H](O)[C@@H](O[C@H]3[C@H](O)[C@@H](O)[C@@H](O[C@H]4[C@H](O)[C@@H](O)[C@@H](O[C@H]5[C@H](O)[C@@H](O)[C@@H](O)O[C@@H]5CO)O[C@@H]4CO)O[C@@H]3CO)O[C@@H]2CO)[C@H](O)[C@@H](O)[C@@H]1O
- alpha-D-glucose 1-phosphate [α-D-glucose 1-phosphate(2−)]: CHEBI:58601; formula C6H11O9P, charge -2; SMILES O=P([O-])([O-])O[C@H]1O[C@H](CO)[C@@H](O)[C@H](O)[C@H]1O
Reaction SMILES (left to right): OC[C@H]1O[C@H](O[C@H]2[C@H](O)[C@@H](O)[C@@H](O[C@H]3[C@H](O)[C@@H](O)[C@@H](O[C@H]4[C@H](O)[C@@H](O)[C@@H](O[C@H]5[C@H](O)[C@@H](O)[C@@H](O[C@H]6[C@H](O)[C@@H](O)[C@@H](O)O[C@@H]6CO)O[C@@H]5CO)O[C@@H]4CO)O[C@@H]3CO)O[C@@H]2CO)[C@H](O)[C@@H](O)[C@@H]1O.O=P([O-])([O-])O>>OC[C@H]1O[C@H](O[C@H]2[C@H](O)[C@@H](O)[C@@H](O[C@H]3[C@H](O)[C@@H](O)[C@@H](O[C@H]4[C@H](O)[C@@H](O)[C@@H](O[C@H]5[C@H](O)[C@@H](O)[C@@H](O)O[C@@H]5CO)O[C@@H]4CO)O[C@@H]3CO)O[C@@H]2CO)[C@H](O)[C@@H](O)[C@@H]1O.O=P([O-])([O-])O[C@H]1O[C@H](CO)[C@@H](O)[C@H](O)[C@H]1O
Status: approved, chemically balanced.

Literature: PMID:9529892

These participants make up RHEA:29683: alpha-maltohexaose + phosphate = alpha-maltopentaose + alpha-D-glucose 1-phosphate
